lexA regulon
Bacillus subtilis 168, CoryneRegNet 7

Regulator gene: BSU_17850, transcriptional repressor of the SOS regulon

Targets (29):
- hbs (BSU_22790), non-specific DNA-binding protein HBsu: site AAAAAGGAATATTCGTTCGGTAAA, experimental (DBTBS), PMID 16267290
- lexA (BSU_17850), transcriptional repressor of the SOS regulon: site TTTTTCGAACCTATGTTTGTACTG and CAACAGGAATGTTTGTTCGCATTT and ATATACGAACAAACGTTTCTGTCA, experimental (DBTBS), PMID 1657879, 8899710, 9555905, 16267290
Operon starting at BSU_18090
  - parE (BSU_18090), subunit B of DNA topoisomerase IV (ATP-dependent): site ATAAACAAACATACGTTCTCATAG, experimental (DBTBS), PMID 16267290
Operon starting at BSU_06600
  - pcrA (BSU_06610), ATP-dependent DNA helicase: site ATGATAGAACGTATGTTTTGTATA, experimental (DBTBS), PMID 16267290
- recA (BSU_16940), multifunctional SOS repair factor: site AAATCCGAATATGCGTTCGCTTTT, experimental (DBTBS), PMID 1577687, 8226626, 8899710, 8969214, 9045831, 9555905, 11555642, 16267290, 16269821
Operon starting at BSU_27740
  - ruvA (BSU_27740), Holliday junction DNA helicase: site AGAAGCGAACATATGTTAACTTTT, experimental (DBTBS), PMID 16267290
- sda (BSU_25690), check point factor coupling initiation of sporulation and replication initiation: site ATAACAGAACGATTGTTCTTATAT, experimental (DBTBS), PMID 16267290
- vpr (BSU_38090), extracellular serine protease: site GTATACGAACGTATATTCCTAACT, experimental (DBTBS), PMID 16267290
Operon starting at BSU_01520
  - ybaK (BSU_01520), hypothetical protein: site ATTACAGAACATTTGTTCCTCACC, experimental (DBTBS), PMID 16267290
Operon starting at BSU_09910
  - yhaO (BSU_09910), putative DNA repair exonuclease: site TTGACAGAACGTGCATTCGCAAGA, experimental (DBTBS), PMID 16267290
- yhaZ (BSU_09810), hypothetical protein: site GATCCAGAACGTACATTCCCATAC, experimental (DBTBS), PMID 16267290
- yhjD (BSU_10470), hypothetical protein: site CAAATAGAACAAACGTTCCCTTAG, experimental (DBTBS), PMID 16267290
Operon starting at BSU_10480
  - yhjE (BSU_10480), putative integral membrane protein: site CTAAGGGAACGTTTGTTCTATTTG, experimental (DBTBS), PMID 16267290
- ykvR (BSU_13800), conserved hypothetical protein (HGT island): site TTAACGAACGTATGTTTGTAAAG, experimental (DBTBS), PMID 16267290
Operon starting at BSU_21510
  - yolD (BSU_21510), conserved hypothetical protein; phage SPbeta: site TACATCGAACTTTTGTTCTGGTTT and AATGAAGAACGTTTGTTCTGTTAA, experimental (DBTBS), PMID 16267290
- yqhB (BSU_24750), putative membrane associated enzyme: site TCCTCCAAACTTTTGTTCTTTATT, experimental (DBTBS), PMID 16267290
- yqxL (BSU_24740), CorA-type divalent ion transporter: site AATAAAGAACAAAAGTTTGGAGGA, experimental (DBTBS), PMID 16267290
- yqzH (BSU_23720), hypothetical protein: site ATATGCGAAAGTATGTTCGTTTTA and TAAAAAGAACTTATGTTCGCTTTT, experimental (DBTBS), PMID 16267290
- aprX (BSU_17260), alkaline serine protease: site TAATACGAACAAACGTTCTTTTTC, experimental (DBTBS), PMID 16267290
- dinB (BSU_05630), nuclease inhibitor: site ACATAAGAACTCATGTTCGTGTAT, experimental (DBTBS), PMID 1847907, 8226626, 8969214, 9555905, 16267290, 16269821
Operon starting at BSU_35170
  - uvrB (BSU_35170), excinuclease ABC (subunit B): site ACCACCGAACTTTAGTTCGTATTT, experimental (DBTBS), PMID 1847907, 8226626, 9555905, 16267290, 16269821
- uvrC (BSU_28490), excinuclease ABC (subunit C): site AGAGAAAAACAAACGTTCGTGTTA, experimental (DBTBS), PMID 16267290
- xkdA (BSU_12500), phage PBSX; putative peptidase: site AAAACAGAACACACGTTCGAAAGG, experimental (DBTBS), PMID 16267290
Operon starting at BSU_05640
  - ydgG (BSU_05640), putative transcriptional regulator (MarR family): site ATACACGAACATGAGTTCTTATGT, experimental (DBTBS), PMID 16267290
- yolC (BSU_21520), conserved phage protein of unknown function; phage SPbeta: site TTAACAGAACAAACGTTCTTCATT and AAACCAGAACAAAAGTTCGATGTA, experimental (DBTBS), PMID 16267290
Operon starting at BSU_20440
  - yorB (BSU_20440), conserved hypothetical protein; phage SPbeta: site TAACGAGAACACTTGTTCCCTTTA, experimental (DBTBS), PMID 16267290
Operon starting at BSU_18950
  - yozL (BSU_18950), conserved hypothetical protein of phage origin; putative defective prophage 6: site AATAAGGAACGTTTGTTCTGTTGA and TACATCGAACTTTTGTTCTGATCT, experimental (DBTBS), PMID 16267290
- yozM (BSU_18960), putative bacteriophage protein; putative defective prophage 6: site AGATCAGAACAAAAGTTCGATGTA and TCAACAGAACAAACGTTCCTTATT, experimental (DBTBS), PMID 16267290
- ypuD (BSU_23300), hypothetical protein: site AAAACAGAACATAAATTCGTATAT, experimental (DBTBS), PMID 16267290
